SART3 (Homo sapiens): relations recorded in Comparative Toxicogenomics Database
Pathway Commons computed the links between genes from records about chemicals. Many just mean that two genes share a chemical or a treatment in the cited papers.

SART3 has its expression controlled by FGF2 [PMID 37664457]; NOG [PMID 27188386].
SART3 has its state changed by AQP7 [PMID 11972053, 32406909]; AQP9 [PMID 11972053, 19341753, 32406909]; AS3MT [PMID 28537708, 32406909]; CTSL [PMID 23968587, 32406909]; GSTO1 [PMID 16930657, 32406909]; OGA; PNP [PMID 12928150, 19248796, 32406909]; SLCO1B1 [PMID 16479312, 32406909].
SART3 is affected by 2,4,6-tribromophenol [PMID 31675489]; 2,4-dibromophenyl 2,4,6-tribromophenyl ether [PMID 31675489]; 3,3',5,5'-tetrabromobisphenol A [PMID 31675489]; Aflatoxin B2 alpha [PMID 30157460]; Arsenic [PMID 25304211]; Bisphenol B [PMID 34186270]; FR900359 [PMID 37730182]; N(alpha)-methyl-L-tryptophan [PMID 31054353]; Resveratrol [PMID 23557933]; Selenium [PMID 19244175]; Vitamin E [PMID 19244175]; aflatoxin B1 [PMID 27153756]; all-trans-retinoic acid [PMID 21934132]; aristolochic acid A [PMID 33212167]; arsenite(3-) [PMID 32406909]; benzo[a]pyrene [PMID 27901495]; benzo[a]pyrene diol epoxide I [PMID 19150397, 20018196]; bisphenol A [PMID 31675489, 34186270]; caffeine [PMID 35688186]; cobalt dichloride [PMID 19320972]; cyclosporin A [PMID 20106945, 25562108]; disodium selenite [PMID 18175754]; dorsomorphin [PMID 27188386]; enzyme inhibitor [PMID 23301498]; folic acid [PMID 21867686].
SART3 is affected by formaldehyde [PMID 20655997]; herbicide [PMID 28711546]; ivermectin [PMID 32959892]; methylmercury chloride [PMID 23179753, 26272509, 27188386]; ribonucleotide; sodium arsenite [PMID 33939924]; sunitinib [PMID 31533062]; testosterone enanthate [PMID 17440010]; torcetrapib [PMID 23228038]; valproic acid [PMID 29154799].
SART3 is in a complex with CAPRIN1; G3BP1.